MNXR164555: fraxetin 5-hydroxylase

Reaction: fraxetin (MNXM53872) + a reduced flavin (MNXM728238) + O2 (MNXM735438) = an oxidized flavin (MNXM729100) + sideretin (reduced form) (MNXM746667) + H2O (WATER)
Not balanced or not checked.
EC numbers: 1.14.14.164 (fraxetin 5-hydroxylase)

The same reaction in each source database:
- MetaCyc RXN-20026: fraxetin + a reduced [NADPH-hemoprotein reductase] + dioxygen => sideretin (reduced form) + an oxidized [NADPH-hemoprotein reductase] + H2O
